phaclofen
Meriones unguiculatus, Comparative Toxicogenomics Database, MeSH C052329

Phaclofen results in decreased expression of protein:
- GABRB1, GABRB2 (PMID 15236866)
